Organism: Desulfovibrio magneticus RS-1
Source: RegPrecise 3
Regulator type: Transcription factor
Size: 3 genes in 2 operons
Method: comparative genomics reconstruction; positions are relative to the first gene's start codon

Regulated operons:
Operon DMR_25590-DMR_25580
  Site: CGTCAATTCCTTGACG at -434 (score 5.6)
  DMR_25590: hypothetical protein
  DMR_25580: hypothetical protein
Operon DMR_31690
  Site: TGTCAGTAAATTGACA at -83 (score 5.4)
  DMR_31690: sigma-54 dependent transcriptional regulator, Fis family

Regulon: DVU2894 regulon
Biological process: Motility
Regulator family: Fis
Regulator locus tag: DMR_31690
Regulog: DVU2894 - Desulfovibrionales
